# T-box(Phe) regulon

Organism: Lactobacillus helveticus DPC 4571
Source: RegPrecise 3
Regulator type: RNA regulatory element
Size: 2 genes in 1 operons
Method: comparative genomics reconstruction; positions are relative to the first gene's start codon

Regulated operons:
Operon pheS-pheT
  Element: GTTAATTACTGAGAT... at -247 (score 96.8)
  pheS (lhv_1581): Phenylalanyl-tRNA synthetase alpha chain (EC 6.1.1.20)
  pheT (lhv_1580): Phenylalanyl-tRNA synthetase beta chain (EC 6.1.1.20)

Biological process: Amino acid metabolism
Effector: Phe-tRNA
Regulator family: RF00230
Regulog: T-box(Phe) - Lactobacillaceae
